Compound: Cilastatin
KEGG compound C01675

## Properties
- Formula: C16H26N2O5S
- Exact mass: 358.1562
- Mol weight: 358.46

## Comment
- Same as: D07698

## Cross-references
- CAS: 82009-34-5
- PubChem: 4819
- ChEBI: 3697
- PDB-CCD: CIL[PDBj]
- NIKKAJI: J32.849I
